Organism: Homo sapiens
Source: PhosphoSitePlus regulatory sites (part 1 of 2)

Modified sites with a known effect (79):
- S6 phosphorylation: __MEEPQsDPSVEPP | domain P53_TAD | function: activity, induced; molecular association, regulation; acetylation; protein conformation; phosphorylation | process: apoptosis, altered; apoptosis, induced; transcription, induced; transcription, altered | note: increased p21 expression | PMID 11875057; 12860987; 14665630; 15471885; 18769132; 18794113; 21454683
- S9 phosphorylation: EEPQSDPsVEPPLSQ | domain P53_TAD | function: molecular association, regulation; acetylation; intracellular localization; protein conformation; phosphorylation | process: cell cycle regulation; apoptosis, altered; carcinogenesis, inhibited; apoptosis, induced; transcription, induced; transcription, altered | note: CRp53 | PMID 11875057; 12860987; 14665630; 15322239; 18769132; 18794113; 34282274; 36007676
- S15 phosphorylation: PSVEPPLsQETFSDL | domain P53_TAD | function: protein degradation; acetylation; protein stabilization; molecular association, regulation; activity, inhibited; phosphorylation; activity, induced; ubiquitination; intracellular localization; protein conformation | process: cell cycle regulation; carcinogenesis, induced; apoptosis, altered; carcinogenesis, inhibited; cell growth, inhibited; apoptosis, induced; cell motility, inhibited; transcription, induced; signaling pathway regulation; transcription, altered; autophagy, induced; cell growth, induced; chromatin organization, altered; transcription, inhibited; cell growth, altered | protein binding: PKHF1 (induced); MDM4 (disrupted); BLM (disrupted); S100A1 (induced); UBE4B (induced); CBP (induced); MDM2 (disrupted); S100A6 (induced); MDC1 (disrupted); PPP2R5C (induced); TRIM24 (induced); NFkB-p65 (induced); S100B (induced); DACH1 (induced); S100A4 (induced); NFkB-p100 (disrupted); MDM2 (induced); WRN (disrupted); S100A2 (induced) | other binding: DNA (induced) | PMID 10606744; 10656682; 10734067; 10958792; 11030628; 11258706; 11314044; 11397945; 11707453; 11861384; 11865061; 11875057; 12071847; 12080066; 12324477; 12393500; 12427754; 12518062; 12771937; 12860987; 12955074; 14665630; 14712210; 15155458; 15159397; 15181149; 15471885; 15489892; 15775976; 16322229; 16501611; 16651424; 16714289; 16731759; 17535811; 17668048; 17891183; 17967874; 17976513; 17977830; 18056442; 18272544; 18769132; 18778462; 18794113; 19203586; 19819244; 20024960; 20353948; 20372057; 20696760; 20962272; 21317932; 21383696; 21465263; 21765463; 22030623; 22975381; 23798621; 24657168; 24820418; 25202122; 26104798; 26588988; 26673821; 26742101; 27208501; 27630139; 28153791; 31296660; 31968249; 32001619; 32061892; 32083004; 32733438; 32922194; 32978372; 33097607; 33245719; 33297931; 33328303; 33687951; 33745968; 33755959; 33761896; 33982778; 34103468; 34103685; 34282274; 34496248; 34523970; 34711610; 35301407; 35393546; 36007676; 36214635; 36225643; 36243702; 36541910; 36575468; 36611139; 37661069; 37692215; 37963859; 38095539; 9363941
- T18 phosphorylation: EPPLSQEtFSDLWKL | domain P53_TAD | function: protein degradation; protein stabilization; acetylation; molecular association, regulation; protein conformation | process: cell cycle regulation; carcinogenesis, induced; apoptosis, altered; cell growth, induced; transcription, induced; transcription, altered | protein binding: S100B (induced); S100A1 (induced); S100A4 (induced); CBP (induced); MDM2 (disrupted); S100A6 (induced); p300 (induced); S100A2 (induced) | other binding: DNA (induced) | PMID 10734067; 11258706; 11875057; 12860987; 15542844; 18794113; 19819244; 20962272; 22112863; 25584963; 26742101; 30679555; 33745968; 34168813
- S20 phosphorylation: PLSQETFsDLWKLLP | domain P53_TAD | function: activity, induced; protein degradation; protein stabilization; molecular association, regulation; intracellular localization; protein conformation; phosphorylation | process: cell cycle regulation; carcinogenesis, induced; apoptosis, altered; cell growth, inhibited; apoptosis, induced; transcription, induced; transcription, altered; cell growth, induced; cell growth, altered | protein binding: S100B (induced); AP2B1 (disrupted); DACH1 (induced); S100A1 (induced); S100A4 (induced); CBP (induced); MDM2 (disrupted); S100A6 (induced); MED17 (induced); Chk2 (induced); p300 (induced); S100A2 (induced) | other binding: DNA (induced) | note: CRp53 | PMID 10570149; 10673500; 11030628; 11258706; 11397945; 11551930; 11861384; 11896587; 12810724; 12860987; 14665630; 15471885; 15671037; 16651424; 17121812; 17339337; 18778462; 19819244; 20024960; 20962272; 21454683; 23798621; 25584963; 26742101; 27753536; 30679555; 33514736; 35951367; 36007676; 37952080
- K24 ubiquitylation: ETFSDLWkLLPENNV | domain P53_TAD | function: intracellular localization | process: cell growth, inhibited; apoptosis, inhibited | protein binding: BAK1 (induced); MCL1 (disrupted) | note: inhibits p53 mitochondrial localization | PMID 27818144
- S33 phosphorylation: LPENNVLsPLPSQAM | function: activity, induced; protein degradation; acetylation; protein stabilization; molecular association, regulation; ubiquitination; phosphorylation | process: cell cycle regulation; carcinogenesis, induced; apoptosis, induced; transcription, induced; transcription, altered; DNA repair, induced; cell growth, induced; apoptosis, inhibited; cell growth, altered | protein binding: FBXW7 (induced); S100B (induced); S100A1 (induced); S100A4 (induced); PIN1 (induced); CBP (induced); S100A6 (induced); S100A2 (induced) | other binding: DNA (induced) | PMID 10581258; 11495913; 12397361; 12397362; 12860987; 14665630; 17906639; 17942552; 19251701; 19819244; 20962272; 21383696; 31940492; 35974003; 36923828; 9744860
- S37 phosphorylation: NVLSPLPsQAMDDLM | domain TAD2 | function: protein degradation; acetylation; protein stabilization; molecular association, regulation; phosphorylation; activity, induced; ubiquitination; protein conformation | process: cell cycle regulation; carcinogenesis, induced; apoptosis, altered; cell growth, inhibited; apoptosis, induced; transcription, induced; transcription, altered; DNA repair, induced; cell growth, induced; apoptosis, inhibited; transcription, inhibited | protein binding: FBXW7 (induced); S100B (induced); S100A1 (induced); S100A4 (induced); CBP (induced); RPA1 (induced); PPP2CA (induced); MDM2 (disrupted); S100A6 (induced); MDM2 (induced); S100A2 (induced) | PMID 10656682; 11042698; 11314044; 14665630; 14712210; 15471885; 16501611; 17891183; 19819244; 20024960; 20962272; 22797063; 27753536; 31296660; 31940492; 35951367; 9363941; 9744860
- S46 phosphorylation: AMDDLMLsPDDIEQW | domain TAD2 | function: activity, induced; protein degradation; molecular association, regulation; protein stabilization; acetylation; intracellular localization; protein conformation | process: cell cycle regulation; carcinogenesis, induced; apoptosis, altered; carcinogenesis, inhibited; cell growth, inhibited; apoptosis, induced; transcription, induced; transcription, altered; DNA repair, induced; apoptosis, inhibited; transcription, inhibited; cell growth, altered | protein binding: BAX (induced); S100B (induced); TFB1M (induced); SCO2 (induced); S100A1 (induced); S100A4 (induced); PIN1 (induced); CBP (induced); PPP1R13L (disrupted); RPA1 (induced); GTF2H1 (induced); S100A6 (induced); GLS2 (induced); S100A2 (induced) | other binding: DNA (induced); DNA (disrupted) | PMID 10581258; 11030628; 11740489; 11780126; 12093737; 12397361; 15471885; 15526030; 15706352; 15843377; 15897882; 16247456; 16377624; 16738336; 16793543; 17210684; 17349958; 17349959; 17567906; 17906639; 18160537; 18216278; 18769132; 19465479; 19819244; 19828042; 19965871; 20018442; 20024960; 20171273; 20962272; 21057547; 21394211; 21765463; 22011578; 22525275; 22797063; 22878263; 24379358; 24899407; 25915850; 25944899; 26029824; 26236013; 27034505; 27208501; 32106533; 32922194; 33443163; 33906076; 34103685; 34980600; 35227287
- T55 phosphorylation: DDIEQWFtEDPGPDE | domain TAD2 | function: activity, induced; protein degradation; molecular association, regulation; ubiquitination; intracellular localization; protein conformation; activity, inhibited | process: cell cycle regulation; carcinogenesis, induced; apoptosis, altered; apoptosis, induced; transcription, induced; signaling pathway regulation; transcription, altered; cell growth, induced; apoptosis, inhibited; transcription, inhibited | protein binding: S100B (induced); TFB1M (induced); S100A1 (induced); S100A4 (induced); GTF2H1 (induced); Exportin-1 (induced); S100A6 (induced); SERCA2 (disrupted); MDM2 (induced); S100A2 (induced) | other binding: DNA (disrupted) | note: arsenic induced overexpression of PUMA, P53 phosphorylation and acetylation, activation and accumulation of p53, PUMA disruption of Bcl-X complexes with pro-survival proteins resulting in apoptosis | PMID 11409876; 15053879; 15116093; 16793543; 17245430; 18160537; 18952844; 19819244; 20124405; 22525275; 23723076; 24289924; 26029824; 28673515; 29988038; 33256128; 33443163; 33745968; 34798143
- T81 phosphorylation: APAPAAPtPAAPAPA | function: protein degradation; acetylation; molecular association, regulation; protein stabilization | process: cell cycle regulation; carcinogenesis, induced; cell growth, induced; apoptosis, induced; transcription, induced; transcription, altered | protein binding: MDM2 (disrupted); PIN1 (induced); PPP1R13L (disrupted) | other binding: DNA (induced) | PMID 11283254; 12397361; 12397362; 17906639; 27147566; 33745968
- K101 ubiquitylation: SSSVPSQkTYQGSYG | domain P53 | function: protein degradation; intracellular localization | PMID 17371868; 31492752
- S106 phosphorylation: SQKTYQGsYGFRLGF | domain P53 | function: protein stabilization | protein binding: MDM2 (disrupted) | PMID 23201157
- K120 ubiquitylation: FLHSGTAkSVTCTYS | domain P53 | function: protein degradation; intracellular localization | PMID 17371868; 31492752
- K120 acetylation: FLHSGTAkSVTCTYS | domain P53 | function: activity, induced; acetylation; protein stabilization; molecular association, regulation; intracellular localization | process: cell cycle regulation; apoptosis, altered; carcinogenesis, induced; carcinogenesis, inhibited; cell growth, inhibited; apoptosis, induced; RNA stability, induced; transcription, induced; signaling pathway regulation; transcription, altered; cell differentiation, induced; DNA repair, inhibited | protein binding: MDM2 (disrupted); DDX5 (induced) | other binding: DNA (induced) | note: decrease of K120 acetylation shifts the balance from a proapoptotic pathway and induces p21 expression; HDAC6 ablation induces senescence  p21 expression and inhibits cell growth, HDAC6 ablation inhibits HC proliferation after two-thirds  partial hepatectomy (PHx); recruit p300, CBP, and TIP60 onto PD-1 promoter, p53-mediated PD-1 transcription; RNF8 promotes DSB repair and inhibits the pro-apoptotic activity and promotes DNA repair. ; 20, 164, 305, 320, 370/372/373, 381/382/386 K-R  mutants diminsished transactivation, and selective regulation of  target genes expression through distinct mechanisms; Increased p53 acetylation and apoptosis in the Ndufs4-deficient brain; iASPP displacement of p53 could affect acetylation of p53 and target gene selecivity | PMID 17189187; 18485870; 19339993; 19377469; 19416725; 19494119; 19854137; 21148320; 21297583; 21303901; 21463657; 21525412; 22084066; 23431171; 23576563; 23677994; 24038750; 24120667; 24207022; 24219989; 25544752; 25961455; 26851285; 26882543; 27050276; 27208501; 28737768; 30348990; 30940656; 31395738; 31680191; 32031738; 33789902; 35534985; 35872650
- Y126 phosphorylation: AKSVTCTySPALNKM | domain P53 | function: protein degradation; molecular association, regulation; activity, inhibited | process: carcinogenesis, induced; DNA repair, inhibited | protein binding: HERC5 (induced) | note: promotes ISGylation | PMID 25071020
- K132 ubiquitylation: TYSPALNkMFCQLAK | domain P53 | function: protein degradation; intracellular localization | PMID 17371868; 31346036; 31492752
- K139 ubiquitylation: KMFCQLAkTCPVQLW | domain P53 | function: protein degradation; intracellular localization | PMID 17371868; 31492752
- S149 phosphorylation: PVQLWVDsTPPPGTR | domain P53 | function: protein degradation; molecular association, regulation; ubiquitination | process: cell cycle regulation; cell growth, inhibited; apoptosis, induced; transcription, induced | protein binding: FBXO42 (induced) | PMID 21127074
- S149 O-GlcNAc: PVQLWVDsTPPPGTR | domain P53 | function: protein stabilization; ubiquitination; phosphorylation | note: decreases p53 T155 phosphorylation;  decreases p53 ubiquitination | PMID 16964247
- T150 phosphorylation: VQLWVDStPPPGTRV | domain P53 | function: protein degradation; molecular association, regulation; ubiquitination | process: cell cycle regulation; cell growth, inhibited; apoptosis, induced; transcription, induced | protein binding: PIN1 (induced); FBXO42 (induced) | other binding: DNA (induced) | PMID 17906639; 21127074
- T155 phosphorylation: DSTPPPGtRVRAMAI | domain P53 | function: protein degradation; molecular association, regulation; ubiquitination | process: cell cycle regulation; carcinogenesis, induced; cell growth, induced; cell growth, inhibited; apoptosis, induced; transcription, induced | protein binding: MDM2 (induced); FBXO42 (induced) | PMID 11285227; 12628923; 16964247; 21127074; 33745968
- K164 ubiquitylation: VRAMAIYkQSQHMTE | domain P53 | function: protein degradation; molecular association, regulation; intracellular localization | process: transcription, altered | other binding: DNA (induced) | note: differential transcription-activation or inhibition at specific promoters | PMID 17371868; 28362432
- K164 acetylation: VRAMAIYkQSQHMTE | domain P53 | function: activity, induced; acetylation; protein stabilization; molecular association, regulation; intracellular localization | process: cell growth, inhibited; cell differentiation, induced; apoptosis, induced; transcription, induced; transcription, inhibited; transcription, altered | protein binding: MDM2 (disrupted) | other binding: DNA (disrupted) | note: recruit p300, CBP, and TIP60 onto PD-1 promoter, p53-mediated PD-1 transcription; K164E variant mildly destabilizes p53 structure, but significantly inhibits sequence-specificDNA binding, transactivation, and tumor cell growth.; 20, 164, 305, 320, 370/372/373, 381/382/386 K-R  mutants diminsished transactivation, and selective regulation of  target genes expression through distinct mechanisms | PMID 18485870; 19339993; 19377469; 21297583; 24038750; 25961455; 31680191; 33789902; 38050059
- S183 phosphorylation: CPHHERCsDSDGLAP | domain P53 | function: protein degradation; molecular association, regulation; ubiquitination | process: cell cycle regulation; carcinogenesis, induced; apoptosis, inhibited; transcription, inhibited | other binding: DNA (disrupted) | PMID 22611192; 32873634
- S185 phosphorylation: HHERCSDsDGLAPPQ | domain P53 | function: molecular association, regulation | process: carcinogenesis, induced; transcription, inhibited | other binding: DNA (disrupted) | PMID 32873634
- T211 phosphorylation: EYLDDRNtFRHSVVV | domain P53 | function: protein degradation; ubiquitination | process: cell cycle regulation; carcinogenesis, induced; apoptosis, inhibited; transcription, inhibited | PMID 22611192
- S215 phosphorylation: DRNTFRHsVVVPYEP | domain P53 | function: protein degradation; molecular association, regulation; protein stabilization; ubiquitination; protein conformation; activity, inhibited | process: cell cycle regulation; carcinogenesis, induced; cell motility, inhibited; transcription, induced; transcription, altered; apoptosis, inhibited; transcription, inhibited; cell growth, altered | other binding: DNA (disrupted) | PMID 15469940; 20847049; 22611192; 25691063; 27496712
- Y220 phosphorylation: RHSVVVPyEPPEVGS | domain P53 | function: protein degradation; molecular association, regulation; activity, inhibited | process: carcinogenesis, induced; DNA repair, inhibited | protein binding: HERC5 (induced) | note: promotes ISGylation | PMID 25071020
- R249 phosphorylation: CMGGMNRrPILTIIT | domain P53 | function: protein stabilization; molecular association, regulation; intracellular localization | process: carcinogenesis, induced; carcinogenesis, altered; cell growth, induced; transcription, induced; signaling pathway regulation | protein binding: Myc (induced); STAT1 (induced); PIN1 (induced) | note: CDK4/Cyclin D1-c-Myc pathway;  rDNA transcription key for ribosomal biogenesis; CDK6-p53RS-PIN1-STAT1 signaling for cell proliferation; inhibits FBW7A ubiquitin ligase activity; PIN1 enhances nuclear localization of phosphorylated R249S mutation, correlated with HBV infection | PMID 29225033; 31747859; 32820905
- S269 phosphorylation: GNLLGRNsFEVRVCA | domain P53 | function: protein stabilization; ubiquitination; intracellular localization; protein conformation; activity, inhibited | process: apoptosis, altered; transcription, inhibited; transcription, altered; cell growth, altered | protein binding: HSP70 (induced) | other binding: DNA (disrupted) | PMID 20847049; 20851891; 20959462
- T284 phosphorylation: CPGRDRRtEEENLRK | domain P53 | process: apoptosis, altered; transcription, inhibited | PMID 20959462
- K291 ubiquitylation: TEEENLRkKGEPHHE | function: protein degradation; molecular association, regulation | process: cell cycle regulation; cell growth, induced; apoptosis, inhibited; signaling pathway regulation | protein binding: WSB2 (induced) | note: p53-IGFBP3-AKT-mTOR signaling pathway to promote the development of HCC, independent of Mdm2 | PMID 19536131; 33568778; 38177295
- K292 ubiquitylation: EEENLRKkGEPHHEL | function: protein degradation; molecular association, regulation | process: cell cycle regulation; cell growth, induced; apoptosis, inhibited; signaling pathway regulation; transcription, altered | protein binding: WSB2 (induced) | other binding: DNA (induced) | note: p53-IGFBP3-AKT-mTOR signaling pathway to promote the development of HCC, independent of Mdm2; differential transcription-activation or inhibition at specific promoters | PMID 19536131; 28362432; 33568778; 38177295
- T304 phosphorylation: HELPPGStKRALPNN | function: intracellular localization | process: apoptosis, induced; transcription, induced; translation, induced | note: nuclear accumulation, p21 transcription, cleaved PARP and cytotoxicity ; T304/377D p53 induces TNF-alpha mRNA, secretion of pro-in?ammatory cytokine TNF-alpha, and apoptosis | PMID 26384650; 27914807
- K305 acetylation: ELPPGSTkRALPNNT | function: intracellular localization; phosphorylation | process: transcription, induced | note: 20, 164, 305, 320, 370/372/373, 381/382/386 K-R  mutants diminsished transactivation, and selective regulation of  target genes expression through distinct mechanisms | PMID 12724314; 19339993; 21297583; 31680191
- S315 phosphorylation: LPNNTSSsPQPKKKP | function: activity, induced; protein degradation; molecular association, regulation; ubiquitination; intracellular localization; protein conformation; activity, inhibited | process: cell cycle regulation; carcinogenesis, induced; apoptosis, altered; cell motility, induced; apoptosis, induced; cell motility, inhibited; transcription, induced; transcription, altered; cell growth, induced; apoptosis, inhibited; cell motility, altered; transcription, inhibited; cell growth, altered | protein binding: PIN1 (induced); NFkB-p100 (disrupted); p53 (disrupted) | other binding: DNA (induced); DNA (disrupted) | PMID 11078726; 11687964; 12397361; 12397362; 14702041; 14744935; 15619621; 16037820; 16227590; 17906639; 18769132; 20661218; 20808790; 25691063; 26588988; 30266789; 33649292; 34798143; 35217309; 35393542; 36167685; 36371602; 7596441
- K319 ubiquitylation: TSSSPQPkKKPLDGE | domain P53_tetramer | function: protein degradation; molecular association, regulation; intracellular localization | protein binding: KPNA4 (disrupted) | PMID 19927155
- K320 neddylation: SSSPQPKkKPLDGEY | domain P53_tetramer | function: activity, inhibited | process: transcription, inhibited | PMID 17098746
- K320 acetylation: SSSPQPKkKPLDGEY | domain P53_tetramer | function: activity, induced; protein stabilization; molecular association, regulation; intracellular localization | process: carcinogenesis, inhibited; cell growth, inhibited; apoptosis, induced; transcription, induced; neural plasticity; cell growth, induced; apoptosis, inhibited; transcription, inhibited | protein binding: BAX (induced); p53 (induced); SIN3A (induced); PCAF (induced) | other binding: DNA (induced) | PMID 10891493; 11250899; 12501250; 12716906; 15141169; 16540664; 16717128; 16946709; 17403783; 17977830; 18419600; 18574470; 19265193; 19339993; 20094059; 21297583; 23329847; 24330748; 27208501; 27911860; 30231080; 31196136; 31296660; 31634504; 31680191; 35534985; 9744860; 9891054

Protein: TP53 (tumor protein p53)
Protein type: Activator; DNA-binding; Motility/polarity/chemotaxis; Nuclear receptor co-regulator; Transcription factor; Tumor suppressor
UniProt: P04637
